# Yap1 (yes-associated protein 1)

Organism: Mus musculus
Source: PhosphoSitePlus regulatory sites

Modified sites with a known effect (13):
- S46 phosphorylation: VVHVRGDsETDLEAL | function: intracellular localization | process: carcinogenesis, induced; cell differentiation, induced; transcription, induced | PMID 33574090
- T48 phosphorylation: HVRGDSEtDLEALFN | function: intracellular localization | process: carcinogenesis, induced; cell differentiation, induced; transcription, induced | PMID 33574090
- S79 phosphorylation: RLRKLPDsFFKPPEP | function: molecular association, regulation | process: transcription, induced | protein binding: TEAD1 (induced) | PMID 21376238
- S94 phosphorylation: KSHSRQAsTDAGTAG | function: intracellular localization | process: transcription, inhibited; signaling pathway regulation | PMID 33046882; 34133792
- S112 phosphorylation: PQHVRAHsSPASLQL | function: protein degradation; molecular association, regulation; intracellular localization; activity, inhibited | process: cell differentiation, inhibited; apoptosis, altered; carcinogenesis, altered; carcinogenesis, inhibited; apoptosis, induced; cell motility, induced; cell growth, inhibited; cell adhesion, induced; cell motility, inhibited; signaling pathway regulation; transcription, altered; cell differentiation, altered; cell differentiation, induced; cell growth, induced; transcription, inhibited | protein binding: 14-3-3 beta (induced); 14-3-3 epsilon (induced); CTNNA1 (induced) | PMID 11118213; 19289085; 21376238; 23644383; 26109051; 26657153; 26757814; 32128839; 33046882; 33264286; 33686240; 34108620; 34133792; 34531315; 34608264; 34615998; 34874744; 35358489; 35394840; 35413847; 35619099; 35696363; 35697803; 35798842; 36374802; 36475898; 36640330
- S113 phosphorylation: QHVRAHSsPASLQLG | function: activity, induced | process: cell differentiation, induced; transcription, induced | PMID 36640330
- K237 ubiquitylation: EVYYINHkNKTTSWL | function: protein stabilization; molecular association, regulation; intracellular localization | protein binding: AMOT (disrupted) | PMID 32755583
- S274 phosphorylation: PPPLAPQsPQGGVLG | function: intracellular localization | process: cell cycle regulation; cytoskeletal reorganization; signaling pathway regulation | note: Hippo pathway | PMID 33046882
- K327 methylation: PSTANAPkCQELALR | function: intracellular localization | process: carcinogenesis, induced; cell growth, induced; transcription, induced | PMID 30008322
- S352 phosphorylation: GTPNAVSsPGMSQEL | function: intracellular localization | process: cell cycle regulation; cytoskeletal reorganization; signaling pathway regulation | note: Hippo pathway | PMID 33046882
- S366 phosphorylation: LRTMTTNsSDPFLNS | function: protein degradation; ubiquitination | process: transcription, inhibited | PMID 37703178
- S382 phosphorylation: TYHSRDEsTDSGLSM | function: protein degradation; intracellular localization; activity, inhibited | process: carcinogenesis, inhibited; carcinogenesis, altered; cell motility, induced; cell growth, inhibited; transcription, inhibited | PMID 34608264; 34678143; 35619099; 36170819; 36374802
- Y392 phosphorylation: SGLSMSSySIPRTPD | function: protein stabilization; molecular association, regulation; intracellular localization | process: transcription, induced; signaling pathway regulation | protein binding: TEAD1 (induced); TEAD4 (induced); Src iso1 (induced); gp130 (induced) | PMID 23708000; 25731159; 31018132; 33474722

Protein type: Oncoprotein; Transcription, coactivator/corepressor
UniProt: P46938
